Organism: Escherichia coli str. K-12 substr. MG1655
Source: Abasy Atlas

Activated targets (2):
- hns (b1237), H-NS DNA-binding transcriptional dual regulator: strong evidence
- gyrA (b2231), DNA gyrase, subunit A: strong evidence

Regulon: cspA regulon
Regulator gene: b3556, cold shock protein CspA
